CRTAP (Homo sapiens): relations recorded in Comparative Toxicogenomics Database
Pathway Commons computed the links between genes from records about chemicals. Many just mean that two genes share a chemical or a treatment in the cited papers.

CRTAP has its expression controlled by NOG [PMID 27188386].
CRTAP is affected by (-)-demecolcine [PMID 23649840]; 2-methylcholine [PMID 21179406]; 4,4'-sulfonyldiphenol [PMID 34186270]; Aflatoxin B2 alpha [PMID 30157460]; Arsenic [PMID 25304211]; Delta(9)-tetrahydrocannabinol [PMID 16597638]; FR900359 [PMID 37730182]; Glyphosate [PMID 28711546]; N(alpha)-methyl-L-tryptophan [PMID 31054353]; Vincristine [PMID 23649840]; aflatoxin B1 [PMID 30157460]; all-trans-retinoic acid [PMID 23724009, 33167477]; benzatropine [PMID 34122009]; benzo[a]pyrene [PMID 30157460]; bisphenol A [PMID 34186270]; bisphenol F [PMID 34186270]; butanal [PMID 26079696]; cisplatin [PMID 27392435]; copper(II) sulfate [PMID 19549813]; cytarabine [PMID 21198554]; dorsomorphin [PMID 27188386]; doxorubicin [PMID 29803840]; fenpyroximate [PMID 33512557]; herbicide [PMID 28711546]; ivermectin [PMID 32959892].
CRTAP is affected by nickel atom [PMID 25583101]; ozone [PMID 35430440]; temozolomide [PMID 31758290]; thifluzamide [PMID 33512557]; trichostatin A [PMID 26272509, 27188386]; valproic acid [PMID 19136453, 25979313, 26272509, 27188386, 29154799, 29501571].